Curated chemical-gene interactions, Comparative Toxicogenomics Database (part 2 of 2)
Organism: Homo sapiens

- the compound affects the reaction [perillyl alcohol results in increased expression of RHOA protein] (PMID 12671036)
- the compound inhibits the reaction [Asbestos, Crocidolite results in decreased activity of and results in decreased lipidation of RHOA protein] (PMID 17322126)
- the compound inhibits the reaction [Atorvastatin results in decreased activity of RHOA protein] (PMID 16470222)
- the compound inhibits the reaction [Atorvastatin results in increased localization of RHOA protein] (PMID 16470222)
- the compound inhibits the reaction [Lovastatin affects the localization of RHOA protein] (PMID 12933658)
- the compound inhibits the reaction [mevastatin results in decreased lipidation of RHOA protein] (PMID 17322126)
- the compound inhibits the reaction [Simvastatin inhibits the reaction [TNF results in increased activity of RHOA protein]] (PMID 17075836)
- the compound inhibits the reaction [Simvastatin results in decreased activity of RHOA protein] (PMID 16470222)
- the compound inhibits the reaction [Simvastatin results in decreased geranoylation of and affects the localization of RHOA protein] (PMID 12477733)
- the compound inhibits the reaction [Simvastatin results in increased localization of RHOA protein] (PMID 16005304, 16470222)
- the compound affects the reaction [2-methyl-5-(1-methylethenyl)cyclohexanol results in increased expression of RHOB protein] (PMID 12671036)
- the compound affects the reaction [carveol results in increased expression of RHOB protein] (PMID 12671036)
- the compound affects the reaction [carvone results in increased expression of RHOB protein] (PMID 12671036)
- the compound affects the reaction [Menthol analog results in increased expression of RHOB protein] (PMID 12671036)
- the compound affects the reaction [Menthol results in increased expression of RHOB protein] (PMID 12671036)
- the compound affects the reaction [myrtenol results in increased expression of RHOB protein] (PMID 12671036)
- the compound affects the reaction [perillaldehyde results in increased expression of RHOB protein] (PMID 12671036)
- the compound affects the reaction [perillic acid results in increased expression of RHOB protein] (PMID 12671036)
- the compound affects the reaction [perillyl alcohol results in increased expression of RHOB protein] (PMID 12671036)
- the compound inhibits the reaction [Simvastatin results in decreased expression of RORC mRNA] (PMID 18453621)
- the compound inhibits the reaction [Fluvastatin results in increased expression of SOD2 protein] (PMID 24964743)
- the compound inhibits the reaction [Simvastatin results in decreased phosphorylation of STAT1 protein] (PMID 18453621)
- the compound inhibits the reaction [Simvastatin results in decreased phosphorylation of STAT3 protein] (PMID 18453621)
- the compound inhibits the reaction [Fluvastatin results in decreased expression of TFRC mRNA] (PMID 24964743)
- the compound inhibits the reaction [Fluvastatin results in decreased expression of TFRC protein] (PMID 24964743)
- the compound inhibits the reaction [Lovastatin results in increased expression of TH protein] (PMID 20694854)
- the compound inhibits the reaction [Simvastatin results in increased expression of THBD mRNA] (PMID 20493886)
- the compound inhibits the reaction [Simvastatin inhibits the reaction [TNF results in increased expression of VCAM1 mRNA]] (PMID 20863785)
- the compound inhibits the reaction [Simvastatin results in increased expression of VEGFA mRNA] (PMID 18356691)

Effects on cell and tissue processes:
- the compound affects the reaction [Lovastatin analog results in increased apoptotic DNA fragmentation], in A549 Cells (PMID 26863638)
- the compound affects the reaction [Lovastatin analog results in increased apoptotic DNA fragmentation], in Lung, Cell Line, Tumor (PMID 26863638)
- the compound inhibits the reaction [Lovastatin results in increased apoptotic DNA fragmentation], in Prostate, Stromal Cells, Cells, Cultured (PMID 9141529)
- the compound inhibits the reaction [Simvastatin results in increased apoptotic DNA fragmentation], in Endometrium, Stromal Cells, Cells, Cultured (PMID 20427495)
- the compound inhibits the reaction [Atorvastatin results in increased apoptotic process], in HCT116 Cells (PMID 20186482)
- the compound inhibits the reaction [Atorvastatin results in increased apoptotic process], in Bone and Bones, Cell Line, Tumor (PMID 16470222)
- the compound inhibits the reaction [cerivastatin results in increased apoptotic process], in Granulocyte Precursor Cells, Cell Line, Tumor (PMID 11448925)
- the compound inhibits the reaction [cerivastatin results in increased apoptotic process], in Bone and Bones, Cell Line, Tumor (PMID 16470222)
- the compound inhibits the reaction [Fluvastatin results in increased apoptotic process], in Brain, Cell Line, Tumor (PMID 36171180)
- the compound inhibits the reaction [Lovastatin promotes the reaction [Cisplatin results in increased apoptotic process]], in HT29 Cells (PMID 10473109)
- the compound inhibits the reaction [Lovastatin promotes the reaction [Fluorouracil results in increased apoptotic process]], in HT29 Cells (PMID 10473109)
- the compound inhibits the reaction [Lovastatin promotes the reaction [Sulindac results in increased apoptotic process]], in Colon, Cell Line, Tumor (PMID 10500066)
- the compound inhibits the reaction [Lovastatin results in increased apoptotic process], in Prostate, Stromal Cells, Cells, Cultured (PMID 9141529)
- the compound inhibits the reaction [Lovastatin results in increased apoptotic process], in Epithelium, Cell Line, Tumor (PMID 9603146)
- the compound inhibits the reaction [Lovastatin results in increased apoptotic process], in Fibroblasts, Cells, Cultured (PMID 9872842)
- the compound inhibits the reaction [Lovastatin results in increased apoptotic process], in Thyroid Gland, Cell Line, Tumor (PMID 12933658)
- the compound inhibits the reaction [Lovastatin results in increased apoptotic process], in Ovary, Cell Line, Tumor (PMID 20298590)
- the compound inhibits the reaction [Lovastatin results in increased apoptotic process], in Cell Line, Tumor (PMID 20694854)
- the compound inhibits the reaction [Lovastatin results in increased apoptotic process], in Saphenous Vein, Muscle, Smooth, Cell Line (PMID 11483865)
- the compound inhibits the reaction [Lovastatin results in increased apoptotic process], in HL-60 Cells (PMID 18231920)
- the compound inhibits the reaction [Lovastatin results in increased apoptotic process], in B-Lymphocytes, Cell Line, Tumor (PMID 12094262)
- the compound inhibits the reaction [Simvastatin results in increased apoptotic process], in K562 Cells (PMID 11877052)
- the compound inhibits the reaction [Simvastatin results in increased apoptotic process], in Eosinophils, Cells, Cultured (PMID 15949312)
- the compound inhibits the reaction [Simvastatin results in increased apoptotic process], in Joint Capsule, Fibroblasts (PMID 18203325)
- the compound inhibits the reaction [Simvastatin results in increased apoptotic process], in Prostate, Cell Line, Tumor (PMID 18679777)
- the compound inhibits the reaction [Simvastatin results in increased apoptotic process], in Lung, Fibroblasts, Cells, Cultured (PMID 20045437)
- the compound inhibits the reaction [Simvastatin results in increased apoptotic process], in Lung, Muscle, Smooth, Cells, Cultured (PMID 20045437)
- the compound inhibits the reaction [Simvastatin results in increased apoptotic process], in Endometrium, Stromal Cells, Cells, Cultured (PMID 20427495)
- the compound inhibits the reaction [Simvastatin results in increased apoptotic process], in Bone and Bones, Cell Line, Tumor (PMID 16470222)
- the compound affects the reaction [Lovastatin affects cell cycle], in HL-60 Cells (PMID 11470239)
- the compound inhibits the reaction [Lovastatin affects cell cycle], in Saphenous Vein, Muscle, Smooth, Cell Line (PMID 11483865)
- the compound inhibits the reaction [Asbestos, Crocidolite results in increased cell death], in Epithelium, Tumor Cells, Cultured (PMID 17322126)
- the compound inhibits the reaction [Clostridium difficile lethal toxin B results in increased cell death], in Epithelium, Tumor Cells, Cultured (PMID 17322126)
- the compound inhibits the reaction [Simvastatin results in increased cell death], in Endothelial Cells, Cell Line (PMID 9070296)
- the compound inhibits the reaction [Y 27632 results in increased cell death], in Epithelium, Tumor Cells, Cultured (PMID 17322126)
- the compound inhibits the reaction [Lovastatin results in increased cell differentiation], in Cell Line, Tumor (PMID 20694854)
- the compound inhibits the reaction [AICA ribonucleotide results in decreased cell population proliferation], in Neuroglia, Cell Line, Tumor (PMID 19625624)
- the compound inhibits the reaction [Fluvastatin results in decreased cell population proliferation], in Brain, Cell Line, Tumor (PMID 36171180)
- the compound inhibits the reaction [Lovastatin results in decreased cell population proliferation], in Saphenous Vein, Muscle, Smooth, Cell Line (PMID 11483865)
- the compound inhibits the reaction [Lovastatin results in decreased cell population proliferation], in HL-60 Cells (PMID 18231920)
- the compound inhibits the reaction [Lovastatin results in decreased cell population proliferation], in B-Lymphocytes, Cell Line, Tumor (PMID 12094262)
- the compound inhibits the reaction [Simvastatin results in decreased cell population proliferation], in HL-60 Cells (PMID 10733934)
- the compound inhibits the reaction [Simvastatin results in decreased cell population proliferation], in K562 Cells (PMID 11877052)
- the compound inhibits the reaction [Simvastatin results in decreased cell population proliferation], in Hep G2 Cells (PMID 24613879)
- the compound inhibits the reaction [Simvastatin results in decreased cell population proliferation], in Lung, Epithelial Cells, Cell Line, Tumor (PMID 24613879)
- the compound inhibits the reaction [[S63845 co-treated with Simvastatin] results in decreased cellular metabolic process], in Plasma Cells, Cell Line, Tumor (PMID 37956312)
- the compound inhibits the reaction [[S63845 results in increased susceptibility to Simvastatin] which results in decreased cellular metabolic process], in Plasma Cells, Cell Line, Tumor (PMID 37956312)
- the compound inhibits the reaction [[venetoclax co-treated with Simvastatin] results in decreased cellular metabolic process], in Plasma Cells, Cell Line, Tumor (PMID 37956312)
- the compound inhibits the reaction [[venetoclax results in increased susceptibility to Simvastatin] which results in decreased cellular metabolic process], in Plasma Cells, Cell Line, Tumor (PMID 37956312)
- the compound inhibits the reaction [[Atorvastatin results in increased positive regulation of cell adhesion mediated by integrin] which results in increased collagen binding involved in cell-matrix adhesion], in Muscle, Smooth, Vascular, Cells, Cultured (PMID 12500026)
- the compound inhibits the reaction [[Pravastatin results in increased positive regulation of cell adhesion mediated by integrin] which results in increased collagen binding involved in cell-matrix adhesion], in Muscle, Smooth, Vascular, Cells, Cultured (PMID 12500026)
- the compound inhibits the reaction [Asbestos, Crocidolite results in increased DNA biosynthetic process], in Epithelium, Tumor Cells, Cultured (PMID 17322126)
- the compound inhibits the reaction [Clostridium difficile lethal toxin B results in increased DNA biosynthetic process], in Epithelium, Tumor Cells, Cultured (PMID 17322126)
- the compound inhibits the reaction [Y 27632 results in increased DNA biosynthetic process], in Epithelium, Tumor Cells, Cultured (PMID 17322126)
- the compound inhibits the reaction [Fluvastatin results in decreased GTPase activity], in Brain, Cell Line, Tumor (PMID 36171180)
- the compound inhibits the reaction [Fluvastatin results in decreased iron ion transport], in Breast, Cell Line, Tumor (PMID 24964743)
- the compound results in decreased isoprenoid biosynthetic process, in Muscle, Smooth, Vascular, Cells, Cultured (PMID 12500026)
- the compound inhibits the reaction [mevastatin results in increased negative regulation of cell population proliferation], in MCF-7 Cells (PMID 15450939)
- the compound inhibits the reaction [Simvastatin results in increased negative regulation of cell population proliferation], in Hep G2 Cells (PMID 23668785)
- the compound inhibits the reaction [Atorvastatin results in increased negative regulation of smooth muscle cell chemotaxis], in Muscle, Smooth, Vascular, Cells, Cultured (PMID 12500026)
- the compound inhibits the reaction [Pravastatin results in increased negative regulation of smooth muscle cell chemotaxis], in Muscle, Smooth, Vascular, Cells, Cultured (PMID 12500026)
- the compound inhibits the reaction [Asbestos, Crocidolite results in increased nitric-oxide synthase activity], in Epithelium, Tumor Cells, Cultured (PMID 17322126)
- the compound inhibits the reaction [Clostridium difficile lethal toxin B results in increased nitric-oxide synthase activity], in Epithelium, Tumor Cells, Cultured (PMID 17322126)
- the compound inhibits the reaction [Y 27632 results in increased nitric-oxide synthase activity], in Epithelium, Tumor Cells, Cultured (PMID 17322126)
- the compound inhibits the reaction [Asbestos, Crocidolite results in increased nitrite transport], in Epithelium, Tumor Cells, Cultured (PMID 17322126)
- the compound inhibits the reaction [Clostridium difficile lethal toxin B results in increased nitrite transport], in Epithelium, Tumor Cells, Cultured (PMID 17322126)
- the compound inhibits the reaction [Y 27632 results in increased nitrite transport], in Epithelium, Tumor Cells, Cultured (PMID 17322126)
- the compound inhibits the reaction [Fluvastatin results in increased positive regulation of apoptotic process], in Breast, Cell Line, Tumor (PMID 24964743)
- the compound inhibits the reaction [Atorvastatin results in increased positive regulation of cell adhesion mediated by integrin], in Muscle, Smooth, Vascular, Cells, Cultured (PMID 12500026)
- the compound inhibits the reaction [Pravastatin results in increased positive regulation of cell adhesion mediated by integrin], in Muscle, Smooth, Vascular, Cells, Cultured (PMID 12500026)
- the compound inhibits the reaction [Simvastatin results in increased positive regulation of cell death], in Breast, Cell Line, Tumor (PMID 24964743)
- the compound inhibits the reaction [cerivastatin results in decreased positive regulation of protein geranylgeranylation], in Liver, Cell Line, Tumor (PMID 25578243)
- the compound inhibits the reaction [cerivastatin results in decreased positive regulation of protein geranylgeranylation], in Myoblasts, Skeletal, Cell Line, Tumor (PMID 25578243)
- the compound inhibits the reaction [Simvastatin results in decreased positive regulation of protein geranylgeranylation], in Liver, Cell Line, Tumor (PMID 25578243)
- the compound inhibits the reaction [Simvastatin results in decreased positive regulation of protein geranylgeranylation], in Myoblasts, Skeletal, Cell Line, Tumor (PMID 25578243)
- the compound inhibits the reaction [Atorvastatin results in increased positive regulation of smooth muscle cell-matrix adhesion], in Muscle, Smooth, Vascular, Cells, Cultured (PMID 12500026)
- the compound inhibits the reaction [Pravastatin results in increased positive regulation of smooth muscle cell-matrix adhesion], in Muscle, Smooth, Vascular, Cells, Cultured (PMID 12500026)
- the compound inhibits the reaction [Simvastatin results in decreased regulation of mitochondrial membrane potential], in Lung, Muscle, Smooth, Cells, Cultured (PMID 20045437)
- the compound inhibits the reaction [Simvastatin results in decreased regulation of mitochondrial membrane potential], in Lung, Fibroblasts, Cells, Cultured (PMID 20045437)
- the compound inhibits the reaction [Asbestos, Crocidolite results in decreased Rho-dependent protein serine/threonine kinase activity], in Epithelium, Tumor Cells, Cultured (PMID 17322126)

Compound: Mevalonic Acid (MeSH D008798)
